ZNF645: innate immunity interactions
Curated in InnateDB. Organism: Homo sapiens.

- ZNF645 interacts with KIAA1429 (physical association). anti tag coimmunoprecipitation, epithelial cell, embryonic kidney cell line, PMID 26186194
- ZNF645 interacts with PPP2R2D (physical association). anti tag coimmunoprecipitation, epithelial cell, embryonic kidney cell line, PMID 26186194
- ZNF645 interacts with SERTAD4 (physical association). anti tag coimmunoprecipitation, epithelial cell, embryonic kidney cell line, PMID 26186194
- ZNF645 interacts with SRSF10 (physical association). anti tag coimmunoprecipitation, epithelial cell, embryonic kidney cell line, PMID 26186194
- ZNF645 interacts with WTAP (physical association). anti tag coimmunoprecipitation, epithelial cell, embryonic kidney cell line, PMID 26186194
- ZNF645 interacts with ZC3H13 (physical association). anti tag coimmunoprecipitation, epithelial cell, embryonic kidney cell line, PMID 26186194